Psmd11 (proteasome (prosome, macropain) 26S subunit, non-ATPase, 11)
Mus musculus, PhosphoSitePlus regulatory sites

Protein type: Protease; Proteasome complex
UniProt: Q8BG32

Modified sites with a known effect (1):
- S14 phosphorylation: VEFQRAQsLLSTDRE | domain RPN6_N | function: activity, induced; enzymatic activity, induced | process: transcription, altered | note: Increases proteosome activity; induces protease activities, decreases ubiquitin conjugates, induces degradation of misfolded proteins | PMID 30782827; 37641975
